Category: Hepatocellular carcinoma
Organism: Homo sapiens
Source: UniProt tissue, tissue

Members (13):
- ARMC12, FATE1, GLYAT, IRS4, MAGEC2, NBPF12, PNLIPRP3, PRAP1, PRICKLE4, SARNP, SERPINB3, STEAP3, TCIM